MNXR142859: Spermidine monoaldehyde 2 exchange

Reaction: N-(3-aminopropyl)-4-aminobutanal [side 1] = N-(3-aminopropyl)-4-aminobutanal [side 2]
Mass and charge balanced. Transport between compartments.
Compounds:
- N-(3-aminopropyl)-4-aminobutanal (MNXM5830; chebi:58869), C7H18N2O, charge 2, SMILES [NH3+]CCC[NH2+]CCCC=O

The same reaction in each source database:
- BiGG EX_CE1940_e (Spermidine monoaldehyde 2 exchange): Spermidine monoaldehyde 2 [model boundary] = Spermidine monoaldehyde 2 [extracellular]
